One subsystem of Human-GEM, a genome-scale metabolic model of Homo sapiens: 37 reactions and 25 genes.

1. beta-1,4-N-acetyl-galactosaminyltransferase (LacCer pool), EC 2.4.1.92
   LacCer pool + UDP-N-acetyl-D-galactosamine -> GA2 + H+ + UDP  (cytosol)
   Genes: B4GALNT1

2. beta-1,3-galactosyltransferase (GA2), EC 2.4.1.62
   GA2 + UDP-galactose -> GA1 + H+ + UDP  (cytosol)
   Genes: B3GALT4

3. beta-galactoside alpha-2,3-sialyltransferase (GA1), EC 2.4.3.4
   CMP-N-acetylneuraminate + GA1 -> CMP + GM1b + H+  (cytosol)
   Genes: ST3GAL1 or ST3GAL4 or ST3GAL2

4. ST8 alpha-N-acetyl-neuraminide alpha-2,8-sialyltransferase (GM1b), EC 2.4.99.-
   CMP-N-acetylneuraminate + GM1b -> CMP + GD1c + H+  (cytosol)
   Genes: ST8SIA5

5. ST6 N-acetylgalactosaminide alpha-2,6-sialyltransferase (GM1b to GD1a), EC 2.4.99.-, 2.4.3.7
   CMP-N-acetylneuraminate + GM1b -> CMP + GD1a + H+  (cytosol)
   Genes: ST6GALNAC5 or ST6GALNAC4 or ST6GALNAC6 or ST6GALNAC3

6. exo-alpha-sialidase (GD1a), EC 3.2.1.18
   GD1a + H2O -> GM1 + N-acetylneuraminate  (cytosol)
   Genes: NEU2 or NEU3 or NEU4 or NEU1

7. beta-galactosidase (GM1), EC 3.2.1.23
   GM1 + H2O -> galactose + GM2  (cytosol)
   Genes: LCT and GLB1L and GLB1 and TMPPE

8. beta-N-acetylhexosaminidase (GM2), EC 3.2.1.52
   GM2 + H2O -> GM3 + N-acetylgalactosamine  (cytosol)
   Genes: HEXB or HEXD or HEXA

9. exo-alpha-sialidase (GM3), EC 3.2.1.18
   GM3 + H2O -> LacCer pool + N-acetylneuraminate  (cytosol)
   Genes: NEU2 or NEU3 or NEU4 or NEU1

10. ST3 beta-galactoside alpha-2,3-sialyltransferase (LacCer pool), EC 2.4.3.9
   CMP-N-acetylneuraminate + LacCer pool -> CMP + GM3 + H+  (cytosol)
   Genes: ST3GAL5

11. beta-1,4-N-acetyl-galactosaminyltransferase (GM3), EC 2.4.1.92
   GM3 + UDP-N-acetyl-D-galactosamine -> GM2 + H+ + UDP  (cytosol)
   Genes: B4GALNT1

12. beta-1,3-galactosyltransferase (GM2), EC 2.4.1.62
   GM2 + UDP-galactose -> GM1 + H+ + UDP  (cytosol)
   Genes: B3GALT4

13. beta-galactoside alpha-2,3-sialyltransferase (GM1), EC 2.4.3.4
   CMP-N-acetylneuraminate + GM1 -> CMP + GD1a + H+  (cytosol)
   Genes: ST3GAL1 or ST3GAL4 or ST3GAL2

14. ST8 alpha-N-acetyl-neuraminide alpha-2,8-sialyltransferase (GD1a to GT1a), EC 2.4.99.-
   CMP-N-acetylneuraminate + GD1a -> CMP + GT1a + H+  (cytosol)
   Genes: ST8SIA5

15. ST8 alpha-N-acetyl-neuraminide alpha-2,8-sialyltransferase (GT1a), EC 2.4.3.8
   CMP-N-acetylneuraminate + GT1a -> CMP + GQ1b + H+  (cytosol)
   Genes: ST8SIA1

16. exo-alpha-sialidase (GQ1b), EC 3.2.1.18
   GQ1b + H2O -> GT1b + N-acetylneuraminate  (cytosol)
   Genes: NEU2 or NEU3 or NEU4 or NEU1

17. exo-alpha-sialidase (GT1b), EC 3.2.1.18
   GT1b + H2O -> GD1b + N-acetylneuraminate  (cytosol)
   Genes: NEU2 or NEU3 or NEU4 or NEU1

18. beta-galactoside alpha-2,3-sialyltransferase (GD1b), EC 2.4.3.4
   CMP-N-acetylneuraminate + GD1b -> CMP + GT1b + H+  (cytosol)
   Genes: ST3GAL1 or ST3GAL4 or ST3GAL2

19. ST8 alpha-N-acetyl-neuraminide alpha-2,8-sialyltransferase (GT1b), EC 2.4.99.-
   CMP-N-acetylneuraminate + GT1b -> CMP + GQ1b + H+  (cytosol)
   Genes: ST8SIA5

20. ST6 N-acetylgalactosaminide alpha-2,6-sialyltransferase (GT1b), EC 2.4.99.-
   CMP-N-acetylneuraminate + GT1b -> CMP + GQ1balpha + H+  (cytosol)
   Genes: ST6GALNAC6

21. ST6 N-acetylgalactosaminide alpha-2,6-sialyltransferase (GD1a), EC 2.4.99.-
   CMP-N-acetylneuraminate + GD1a -> CMP + GT1aalpha + H+  (cytosol)
   Genes: ST6GALNAC6

22. ST8 alpha-N-acetyl-neuraminide alpha-2,8-sialyltransferase (GD1a to GT1b), EC 2.4.3.8
   CMP-N-acetylneuraminate + GD1a -> CMP + GT1b + H+  (cytosol)
   Genes: ST8SIA1

23. ST8 alpha-N-acetyl-neuraminide alpha-2,8-sialyltransferase (GM1), EC 2.4.3.8
   CMP-N-acetylneuraminate + GM1 -> CMP + GD1b + H+  (cytosol)
   Genes: ST8SIA1

24. exo-alpha-sialidase (GM2), EC 3.2.1.18
   GM2 + H2O -> GA2 + N-acetylneuraminate  (cytosol)
   Genes: NEU2 or NEU3 or NEU4 or NEU1

25. beta-N-acetylhexosaminidase (GA2), EC 3.2.1.52
   GA2 + H2O -> LacCer pool + N-acetylgalactosamine  (cytosol)
   Genes: HEXB or HEXD or HEXA

26. galactose-3-O-sulfotransferase (LacCer pool), EC 2.8.2.11
   LacCer pool + PAPS -> lactosylceramide sulfate + PAP  (cytosol)
   Genes: GAL3ST1
   Evidence: PMID 1330860

27. lactosylceramide alpha-2,3-sialyltransferase (CMP-N-acetylneuraminate), EC 2.4.3.9
   CMP-N-acetylneuraminate + GA2 -> CMP + GM2 + H+  (cytosol)
   Genes: ST6GALNAC2 or ST3GAL5

28. ST8 alpha-N-acetyl-neuraminide alpha-2,8-sialyltransferase (GM2), EC 2.4.3.8
   CMP-N-acetylneuraminate + GM2 -> CMP + GD2 + H+  (cytosol)
   Genes: ST8SIA1

29. beta-1,3-galactosyltransferase (GD2), EC 2.4.1.62
   GD2 + UDP-galactose -> GD1b + H+ + UDP  (cytosol)
   Genes: B3GALT4

30. ST8 alpha-N-acetyl-neuraminide alpha-2,8-sialyltransferase (GM3), EC 2.4.3.8
   CMP-N-acetylneuraminate + GM3 -> CMP + GD3 + H+  (cytosol)
   Genes: ST8SIA1

31. beta-1,4-N-acetyl-galactosaminyltransferase (GD3), EC 2.4.1.92
   GD3 + UDP-N-acetyl-D-galactosamine -> GD2 + H+ + UDP  (cytosol)
   Genes: B4GALNT1

32. alpha-N-acetylneuraminate alpha-2,8-sialyltransferase (CMP-N-acetylneuraminate), EC 2.4.3.8, 2.4.99.-
   CMP-N-acetylneuraminate + GD3 -> CMP + GT3 + H+  (cytosol)
   Genes: ST8SIA5 or ST8SIA1

33. beta-1,4-N-acetyl-galactosaminyltransferase (GT3), EC 2.4.1.92
   GT3 + UDP-N-acetyl-D-galactosamine -> GT2 + H+ + UDP  (cytosol)
   Genes: B4GALNT1

34. beta-1,3-galactosyltransferase (GT2), EC 2.4.1.62
   GT2 + UDP-galactose -> GT1c + H+ + UDP  (cytosol)
   Genes: B3GALT4

35. ST6 N-acetylgalactosaminide alpha-2,6-sialyltransferase (GT1c), EC 2.4.3.8
   CMP-N-acetylneuraminate + GT1c -> CMP + GQ1c + H+  (cytosol)
   Genes: ST6GALNAC2

36. beta-galactosidase (GA1), EC 3.2.1.23
   GA1 + H2O -> GA2 + galactose  (cytosol)
   Genes: LCT and GLB1L and GLB1 and TMPPE

37. ST3 beta-galactoside alpha-2,3-sialyltransferase (GA1), EC 2.4.3.9
   CMP-N-acetylneuraminate + GA1 -> CMP + GM1 + H+  (cytosol)
   Genes: ST3GAL5

Genes: B4GALNT1, B3GALT4, ST3GAL1, ST3GAL4, ST3GAL2, LCT, GLB1L, GLB1, TMPPE, ST3GAL5, HEXB, HEXD, HEXA, ST8SIA5, ST6GALNAC5, ST6GALNAC4, ST6GALNAC6, ST6GALNAC3, NEU2, NEU3, NEU4, NEU1, ST8SIA1, ST6GALNAC2, GAL3ST1

Subsystem: Glycosphingolipid biosynthesis-ganglio series